# 5-Chloro-3-methylcatechol
KEGG compound C03591

Properties:
* Formula: C7H7ClO2
* Exact mass: 158.0135
* Mol weight: 158.5823

Cross-references:
* PubChem: 6382
* ChEBI: 28288
* NIKKAJI: J1.601.545H
